Organism: Homo sapiens

Complexes listed under this subunit:
1. [this subunit] x8 [PDB; PDB:7f05, PDB:6oww]
2. [this subunit], ASPH, TRDN, RYR2 [KEGG-MEDICUS]
3. [this subunit], RYR1, ASPH, TRDN [KEGG-MEDICUS]

Subunit: CASQ2